Reaction: S-adenosyl-L-homocysteine (MNXM1102167) + H(+) (MNXM1) + monomethylphosphatidylethanolamine 36:2 (MNXM741385) = S-adenosyl-L-methionine (MNXM1363767) + a phosphatidylethanolamine (MNXM734020)
Mass and charge balanced.
Compounds:
- S-adenosyl-L-homocysteine (MNXM1102167; chebi:57856), C14H20N6O5S, charge 0, SMILES NC1=NC=NC2=C1N=CN2[C@@H]1O[C@H](CSCC[C@H]([NH3+])C(=O)[O-])[C@@H](O)[C@H]1O
- H(+) (MNXM1; mnx:PROTON), H, charge 1, SMILES [H+]
- monomethylphosphatidylethanolamine 36:2 (MNXM741385; chebi:134488), C8H14NO8P*2, charge 0, SMILES [*]C(=O)OC[C@H](COP(=O)(O)OCCNC)OC([*])=O
- S-adenosyl-L-methionine (MNXM1363767; chebi:59789), C15H23N6O5S, charge 1, SMILES C[S+](CC[C@H]([NH3+])C(=O)[O-])C[C@H]1O[C@@H](N2C=NC3=C2N=CN=C3N)[C@H](O)[C@@H]1O
- a phosphatidylethanolamine (MNXM734020; metacycM:L-1-PHOSPHATIDYL-ETHANOLAMINE), C7H12NO8P*2, charge 0, SMILES [*]C(=O)OC[C@H](COP(=O)([O-])OCC[NH3+])OC([*])=O

The same reaction in each source database:
- MetaCyc: S-adenosyl-L-methionine + a phosphatidylethanolamine => a phosphatidyl-N-methylethanolamine + S-adenosyl-L-homocysteine + H+

Names: phosphatidylethanolamine N-methyltransferase
EC numbers: 2.1.1.17 (phosphatidylethanolamine N-methyltransferase)
Source identifiers: MetaCyc 2.1.1.17-RXN
MetaNetX MNXR115039
